EC 3.4.22.52: calpain-1 (BRENDA) (part 5 of 6)
Reaction: broad endopeptidase specificity

Averna, M.; Stifanese, R.; De Tullio, R.; Beccaria, F.; Salamino, F.; Pontremoli, S.; Melloni, E. Calpain-mediated activation of NO synthase in human neuroblastoma SK-N-BE cells (2009), J. Neurochem., 110, 412-421.
Organisms: Homo sapiens
Natural substrates and products: neuronal nitric oxide synthase + H2O -> ? (the mechanism of neuronal nitric oxide synthase activation is promoted by a calpain-mediated limited proteolysis through conversion of native 160 kDa nNOS into a fully active 130 kDa)
Substrates and products: tert-butyloxycarbonyl-Leu-Met-7-amido-4-chloromethylcoumarin + H2O -> tert-butyloxycarbonyl-Leu-Met + 7-amino-4-chloromethylcoumarin
Inhibitors (-): calpain inhibitor 1 (synthetic calpain inhibitor)
Function: physiological function (mu-calpain is specifically recruited into the NMDA receptor-neuronal nitric oxide synthase-heat shock protein 90 complex following calcium loading)
Source tissue: erythrocyte
Names used: mu-calpain

Wang, Y.; Kim, N.S.; Li, X.; Greer, P.A.; Koehler, R.C.; Dawson, V.L.; Dawson, T.M. Calpain activation is not required for AIF translocation in PARP-1-dependent cell death (parthanatos) (2009), J. Neurochem., 110, 687-696.
Organisms: Homo sapiens
Natural substrates and products: apoptosis-inducing factor + H2O -> ? (although calpain I cleaves recombinant apoptosis-inducing factor in a cell free system, in intact cells under conditions where endogenous calpain is activated by either N-methyl-D-aspartate or N-methyl-N'-nitro-N-nitrosoguanidine administration, apoptosis-inducing factor is not cleaved)
Substrates and products: E-(EDANS-)PLF-AERK-(Dabcyl) + H2O -> ?
Function: physiological function (calpain I is not required for mitochondrial apoptosis-inducing factor release in poly(ADP-ribose) polymerase-1-dependent cell death)
Names used: calpain I; mu-calpain

Brustovetsky, T.; Bolshakov, A.; Brustovetsky, N. Calpain activation and Na+/Ca2+ exchanger degradation occur downstream of calcium deregulation in hippocampal neurons exposed to excitotoxic glutamate (2010), J. Neurosci. Res., 88, 1317-1328.
Organisms: Rattus norvegicus
Natural substrates and products: alpha-spectrin + H2O -> ?; Na+/Ca2+ exchanger isoform 3 + H2O -> ?
Inhibitors (-): acetyl-Leu-Leu-Nle-CHO; calpain inhibitor III; calpain inhibitor VI; calpeptin
IC50: 0.0000075 mM for calpain inhibitor VI (pH and temperature not specified in the publication); 0.000008 mM for calpain inhibitor III (pH and temperature not specified in the publication); 0.000052 mM for calpeptin (pH and temperature not specified in the publication); 0.00019 mM for acetyl-Leu-Leu-Nle-CHO (pH and temperature not specified in the publication)
Expression: down-regulated (MK801 added shortly after glutamate prevents calpain 1 activation); delayed calcium deregulation is not sufficient to activate calpain 1
Source tissue: hippocampus; neuron
Names used: calpain 1

Xu, J.; Kurup, P.; Zhang, Y.; Goebel-Goody, S.M.; Wu, P.H.; Hawasli, A.H.; Baum, M.L.; Bibb, J.A.; Lombroso, P.J. Extrasynaptic NMDA receptors couple preferentially to excitotoxicity via calpain-mediated cleavage of STEP (2009), J. Neurosci., 29, 9330-9343.
Organisms: Homo sapiens
Natural substrates and products: fodrin + H2O -> ?; striatal-enriched protein tyrosine phosphatase + H2O -> ? (calpain-cleavage of striatal-enriched protein tyrosine phosphatase 61 is NMDAR-dependent, Cdk5 enhances calpain-mediated cleavage of striatal-enriched protein tyrosine phosphatase 61, calpain cleaves recombinant striatal-enriched protein tyrosine phosphatase 46 in a dose-dependent manner)
Substrates and products: succinyl-LLVY-7-amido-4-methylcoumarin + H2O -> succinyl-LLVY + 7-amino-4-methylcoumarin
Metals and ions: Ca2+ (dependent on)
Names used: calpain 1

Zadran, S.; Jourdi, H.; Rostamiani, K.; Qin, Q.; Bi, X.; Baudry, M. Brain-derived neurotrophic factor and epidermal growth factor activate neuronal m-calpain via mitogen-activated protein kinase-dependent phosphorylation (2010), J. Neurosci., 30, 1086-1095.
Organisms: Homo sapiens
Metals and ions: Ca2+ (the enzyme requires micromolar calcium concentrations for activation)
Source tissue: HEK-TrkB cell
Post-translational modification: phosphoprotein (brain-derived neurotrophic factor does not stimulate mu-calpain serine phosphorylation)
Names used: calpain1; mu-calpain

Ma, H.; Tochigi, A.; Shearer, T.R.; Azuma, M. Calpain inhibitor SNJ-1945 attenuates events prior to angiogenesis in cultured human retinal endothelial cells (2009), J. Ocul. Pharmacol. Ther., 25, 409-414.
Organisms: Homo sapiens
Substrates and products: alpha-spectrin + H2O -> ?
Inhibitors (-): SNJ-1945
Source tissue: retinal microvascular endothelial cell
Application: medicine (manipulating calpain activity by calpain inhibitor SNJ-1945 is a therapy for management of pathological angiogenesis, such as that occurring in proliferative retinopathy and age-related macular degeneration with neovascularization)
Names used: calpain 1; mu-calpain

Alonso, M.; Chicharro, R.; Miranda, C.; Aran, V.J.; Maestro, M.A.; Herradon, B. X-ray diffraction, solution structure, and computational studies on derivatives of (3-sec-butyl-2,3-dihydro-1H-isoquinolin-4-ylidene)acetic acid: compounds with activity as calpain inhibitors (2010), J. Org. Chem., 75, 342-352.
Organisms: Homo sapiens
Inhibitors (-): butyl (2Z)-[(3S)-3-(butan-2-yl)-1-oxo-2,3-dihydroisoquinolin-4(1H)-ylidene]ethanoate; methyl (S,S,Z)-(3-sec-butyl-1-oxo-2,3-dihydro-1H-isoquinolin-4-ylidene)acetate (strong inhibitor)
IC50: 0.000025 mM for methyl (S,S,Z)-(3-sec-butyl-1-oxo-2,3-dihydro-1H-isoquinolin-4-ylidene)acetate (pH and temperature not specified in the publication)
Names used: mu-calpain

Shimazawa, M.; Suemori, S.; Inokuchi, Y.; Matsunaga, N.; Nakajima, Y.; Oka, T.; Yamamoto, T.; Hara, H. A novel calpain inhibitor, ((1S)-1-((((1S)-1-Benzyl-3-cyclopropylamino-2,3-di-oxopropyl)amino)carbonyl)-3-methylbutyl)carbamic acid 5-methoxy-3-oxapentyl ester (SNJ-1945), reduces murine retinal cell death in vitro and in vivo (2010), J. Pharmacol. Exp. Ther., 332, 380-387.
Organisms: Mus musculus
Natural substrates and products: alpha-spectrin + H2O -> ?; p35 + H2O -> p25 + ?
Metals and ions: Ca2+ (Ca2+ requirement for half-maximal activation (0.003-0.05 mM))
Inhibitors (-): ((1S)-1-((((1S)-1-benzyl-3-cyclopropylamino-2,3-di-oxopropyl)amino)carbonyl)-3-methylbutyl)carbamic acid 5-methoxy-3-oxapentyl ester (SNJ-1945)
Source tissue: retina
Names used: mu-calpain

Wang, L.; Duan, L.; Li, X.; Li, G. Acute-exercise-induced alterations in calpain and calpastatin expression in rat muscle (2009), J. Sport Rehabil., 18, 213-228.
Organisms: Rattus norvegicus
Substrates and products: alpha-spectrin + H2O -> ?
Expression: down-regulated (mu-calpain activity decreases by about 37% immediately and 2 h after acute-exhaustive exercise)
Source tissue: muscle
Application: medicine (mu-calpain can serve as an predictor of muscle injury)
Names used: mu-calpain

Rudic, B.; Song, H.; Breedijk, A.; Brinkkoetter, P.; Beck, G.; Yard, B.; Ponelies, N. Hypothermic preservation up-regulates calpain expression and increases ubiquitination in cultured vascular endothelial cells: influence of dopamine pretreatment (2010), J. Surg. Res., 160, 325-332.
Organisms: Homo sapiens
Function: malfunction (calpain inhibition does not protect endothelial cells during cold storage)
Expression: up-regulated (cold storage (at 4°C) induces a time dependent up-regulation of calpain 1, reflected by an increase in the autoproteolytic cleavage of calpain 1, which can be prevented by addition of EDTA or dopamine (0.025 mM) pretreatment)
Source tissue: HUVEC cell
Names used: calpain 1; mu-calpain

Pomponio, L.; Ertbjerg, P.; Karlsson, A.H.; Costa, L.N.; Lametsch, R. Influence of early pH decline on calpain activity in porcine muscle (2010), Meat Sci., 85, 110-114.
Organisms: Sus scrofa
Substrates and products: casein + H2O -> ?
Expression: down-regulated (at 24 h postmortem the activity of the native mu-calpain decreases. A faster decrease in pH results in reduced level of mu-calpain activity and increased autolysis of the enzyme)
Source tissue: muscle
Names used: mu-calpain

Lindahl, G.; Lagerstedt, A.; Ertbjerg, P.; Sampels, S.; Lundstroem, K. Ageing of large cuts of beef loin in vacuum or high oxygen modified atmosphere--effect on shear force, calpain activity, desmin degradation and protein oxidation (2010), Meat Sci., 85, 160-166.
Organisms: Bos taurus
Substrates and products: casein + H2O -> ?
Expression: down-regulated (after ageing of large cuts of beef loin in vacuum or high oxygen modified atmosphere mu-calpain activity declines below the detection limit in all ageing systems)
Source tissue: skeletal muscle
Names used: mu-calpain

Tang, R.; Yu, B.; Zhang, K.; Guo, X.; Tian, G.; Huang, Z.; Chen, X.; Chen, D. Effects of nutritional level on pork quality and gene expression of micro-calpain and calpastatin in muscle of finishing pigs (2010), Meat Sci., 85, 768-771.
Organisms: Sus scrofa
Inhibitors (-): calpastatin
Expression: up-regulated (low nutritional level diet treatment increases mRNA level of micro-calpain in skeletal muscle)
Source tissue: skeletal muscle
Names used: micro-calpain

Hu, H.; Li, X.; Li, Y.; Wang, L.; Mehta, S.; Feng, Q.; Chen, R.; Peng, T. Calpain-1 induces apoptosis in pulmonary microvascular endothelial cells under septic conditions (2009), Microvasc. Res., 78, 33-39.
Organisms: Mus musculus
Substrates and products: N-succinyl-LLVY-7-amido-4-methylcoumarin + H2O -> N-succinyl-LLVY + 7-amino-4-methylcoumarin
Inhibitors (-): calpain inhibitor-III; calpastatin
Function: physiological function (calpain-1 induces apoptosis in pulmonary microvascular endothelial cells under septic conditions)
Expression: up-regulated (in cultured pulmonary microvascular endothelial cells, incubation with septic plasma stimulates calpain activation. Reactive oxygen species produced from NADPH oxidase stimulates calpain-1 activation)
Source tissue: pulmonary microvascular endothelial cell

Juszczuk-Kubiak, E.; Flisikowski, K.; Wicinska, K. A new SNP in the 3’UTR region of the bovine calpain small subunit (CAPNS1) gene (2010), Mol. Biol. Rep., 37, 473-476.
Organisms: Bos taurus
Protein: Charolaise, Hereford, Limousine, Simmental, Polish Red, and Fresian breeds
Metals and ions: Ca2+ (activity is absolutely dependent on calcium)
Function: physiological function (calpain degrades myofibrillar protein under post-mortem condition and is the primary enzyme in the postmortem tenderization process)
Localisation: cytoplasm
Names used: calpain small subunit; CAPNS1

Hamelet, J.; Couty, J.P.; Crain, A.M.; Noll, C.; Postic, C.; Paul, J.L.; Delabar, J.M.; Viguier, M.; Janel, N. Calpain activation is required for homocysteine-mediated hepatic degradation of inhibitor Ikappa B alpha (2009), Mol. Genet. Metab., 97, 114-120.
Organisms: Mus musculus
Substrates and products: N-succinyl-Leu-Tyr-7-amido-4-methylcoumarin + H2O -> N-succinyl-Leu-Tyr + 7-amino-4-methylcoumarin
Inhibitors (-): calpain inhibitor-1; calpastatin; MG132
Function: physiological function (calpain activation is required for homocysteine-mediated hepatic degradation of inhibitor Ikappa B alpha)
Expression: up-regulated (calpain activity in liver of heterozygous cystathionine beta synthase-deficient mice shows a 30% increase compared to wild type mice)
Source tissue: hepatocyte; Kupffer cell
Names used: calpain 1

Yamada, M.; Yoshida, Y.; Mori, D.; Takitoh, T.; Kengaku, M.; Umeshima, H.; Takao, K.; Miyakawa, T.; Sato, M.; Sorimachi, H.; Wynshaw-Boris, A.; Hirotsune, S. Inhibition of calpain increases LIS1 expression and partially rescues in vivo phenotypes in a mouse model of lissencephaly (2009), Nat. Med., 15, 1202-1207.
Organisms: Mus musculus
Substrates and products: LIS1 protein + H2O -> ?
Inhibitors (-): ALLN
Function: malfunction (in utero knockdown of calpain by shRNA rescues defective cortical layering in heterozygous Lis1+/? mice)
Source tissue: MEF cell
Application: medicine (the inhibition of calpain is a potential therapeutic intervention for lissencephaly)
Names used: calpain I; mu-calpain

Esteves, A.R.; Arduino, D.M.; Swerdlow, R.H.; Oliveira, C.R.; Cardoso, S.M. Dysfunctional mitochondria uphold calpain activation: contribution to Parkinsons disease pathology (2010), Neurobiol. Dis., 37, 723-730.
Organisms: Homo sapiens
Substrates and products: acetyl-LLY-7-amido-4-fluoromethylcoumarin + H2O -> acetyl-LLY + 7-amino-4-fluoromethylcoumarin; alpha-synuclein + H2O -> 145000 DA fragment + 150 Da fragment + ?
Metals and ions: Ca2+ (dependent on, dysfunctional mitochondria increase cytosolic calcium, thereby inducing calpain activation)
Inhibitors (-): MDL-28710 (complete inhibition at 100 nM)
Function: malfunction (calpain-1 overactivation in mitochondrial-deficient cells promotes caspase-3 activation, calpain inhibition decreases alpha-synuclein oligomerization)
Expression: up-regulated (compared to control cybrids, Parkonsins disease cybrids reveal a significant increase in calpain activity)
Localisation: mitochondrion
Source tissue: NT2-Rho0 cell
Application: medicine (calpain and calpain inhibition is a therapeutic tool in Parkinsons disease)
Names used: calpain 1

Colak, A.; Kaya, M.; Karaoglan, A.; Sagmanligil, A.; Akdemir, O.; Sahan, E.; Celik, O. Calpain inhibitor AK 295 inhibits calpain-induced apoptosis and improves neurologic function after traumatic spinal cord injury in rats (2009), Neurocirugia (Astur), 20, 245-254.
Organisms: Rattus norvegicus
Metals and ions: Ca2+ (dependent on)
Inhibitors (-): AK-295
Source tissue: spinal cord

Kulkarni, S.; Reddy, K.B.; Esteva, F.J.; Moore, H.C.; Budd, G.T.; Tubbs, R.R. Calpain regulates sensitivity to trastuzumab and survival in HER2-positive breast cancer (2010), Oncogene, 29, 1339-1350.
Organisms: Homo sapiens
Substrates and products: human epithelial growth factor receptor 2 + H2O -> 75000 Da fragment + 42000 Da fragment (overexpression of calpain1 or activation of endogenous calpain during adhesion or trastuzumab treatment of trastuzumab-sensitive cells induces cleavage of cytoplasmic domains of human epithelial growth factor receptor 2/phospho-human epithelial growth factor receptor 2 protein)
Inhibitors (-): calpeptin; MDL28170 (potent inhibitor of the active site of calpain1)
Function: physiological function (calpain regulates trastuzumab sensitivity and survival, and the deregulation of the activation of calpain promotes trastuzumab resistance, trastuzumab-resistant cells require calpain activity for survival and activation of AKT1)
Source tissue: breast cancer cell; BT-474 cell; SK-BR-3 cell
Variants: H272A (catalytically inactive)
Application: medicine (calpain1 is a therapeutic target in HER2-positive breast cancer)
Names used: calpain1

Nanduri, J.; Wang, N.; Yuan, G.; Khan, S.A.; Souvannakitti, D.; Peng, Y.J.; Kumar, G.K.; Garcia, J.A.; Prabhakar, N.R. Intermittent hypoxia degrades HIF-2alpha via calpains resulting in oxidative stress: implications for recurrent apnea-induced morbidities (2009), Proc. Natl. Acad. Sci. USA, 106, 1199-1204.
Organisms: Rattus norvegicus
Inhibitors (-): 1,2-bis(o-aminophenoxy)ethane-N,N,N',N'-tetraacetic acid tetra(acetoxymethyl) ester; acetyl-Leu-Leu-Met-CHO; acetyl-Leu-Leu-Nle-CHO
Function: physiological function (calpain 1 activation contributes to HIF-2alpha degradation by IH)
Expression: down-regulated (calpain activity increases in cells exposed to intermittent hypoxia 60 and 0.01 mM 1,2-bis(o-aminophenoxy)ethane-N,N,N',N'-tetraacetic acid tetra(acetoxymethyl) ester prevents this effect); up-regulated (ionomycin and thapsigragin, which elevate [Ca2+], activate calpains in cells exposed to normoxia)
Source tissue: PC-12 cell
Names used: calpain 1

Chandramohanadas, R.; Davis, P.H.; Beiting, D.P.; Harbut, M.B.; Darling, C.; Velmourougane, G.; Lee, M.Y.; Greer, P.A.; Roos, D.S.; Greenbaum, D.C. Apicomplexan parasites co-opt host calpains to facilitate their escape from infected cells (2009), Science, 324, 794-797.
Organisms: Homo sapiens
Inhibitors (-): calpastatin (highly specific calpain inhibitor)
Function: malfunction (immunodepletion or inhibition of calpain-1 in hypotonically lysed and resealed erythrocytes prevents the escape of Plasmodium falciparum parasites. Similarly, efficient egress of Tooplasma gondii from mammalian fibroblasts is blocked by either small interfering RNA-mediated suppression or genetic deletion of calpain activity)
Localisation: cytoplasm
Source tissue: erythrocyte; fibroblast; U2-OS cell
Molecular weight: 80000 Da (about 80000 Da, SDS-PAGE)

Hou, G.; Huang, M.; Gao, X.; Li, J.; Gao, H.; Ren, H.; Xu, S. Association of calpain 1 (CAPN1) and HRSP12 allelic variants in beef cattle with carcass traits (2011), Afr. J. Biotechnol., 10, 13714-13718.
Organisms: Bos taurus
Metals and ions: Ca2+ calpain 1 is activated by micromolar calcium concentrations
Activators (+): HRSP12 (UK114) stimulates the hydrolysis activity of Calpain1
Variants: polymorphisms in the calpain 1 gene influence meat quality in carcass trait
Names used: CAPN1

Kim, D.S.; Han, B.G.; Park, K.S.; Lee, B.I.; Kim, S.Y.; Bae, C.D. I-kappaBalpha depletion by transglutaminase 2 and mu-calpain occurs in parallel with the ubiquitin-proteasome pathway (2010), Biochem. Biophys. Res. Commun., 399, 300-306.
Organisms: Homo sapiens
Natural substrates and products: I-kappaBalpha polymer + H2O -> ?
Function: physiological function (mu-calpain proteasome-dependent I-kappaBalpha polymer degradation may contribute to cancer progression through constitutive nulear factor-kappaB activation)
Localisation: cytosol
Source tissue: MCF-7 cell; MDA-MB-231 cell
Names used: mu-calpain

Menon, S.; Kang, C.M.; Beningo, K.A. Galectin-3 secretion and tyrosine phosphorylation is dependent on the calpain small subunit, Calpain 4 (2011), Biochem. Biophys. Res. Commun., 410, 91-96.
Organisms: Mus musculus
Function: malfunction (expression levels of galectin-3 are unchanged when calpain 1 is silenced)
Source tissue: MEF cell
Names used: CAPN1

Chen, Q.; Paillard, M.; Gomez, L.; Ross, T.; Hu, Y.; Xu, A.; Lesnefsky, E.J. Activation of mitochondrial mu-calpain increases AIF cleavage in cardiac mitochondria during ischemia-reperfusion (2011), Biochem. Biophys. Res. Commun., 415, 533-538.
Organisms: Mus musculus
Natural substrates and products: apoptosis inducing factor + H2O -> truncated apoptosis inducing factor + ?
Substrates and products: succinyl-L-Leu-L-Tyr-7-amido-4-methylcoumarin + H2O -> succinyl-L-Leu-L-Tyr + 7-amino-4-methylcoumarin
Metals and ions: Ca2+ (activation of mu-calpain requires micromolar calcium (0.4 mM used in assays))
Inhibitors (-): MDL-28170
Function: physiological function (exogenous calcium treatment induces a calpain-dependent decrease of mitochondrial apoptosis inducing factor content in isolated mouse heart mitochondria)
Expression: up-regulated (mitochondrial mu-calpain activity is increased by 160% during ischemia-reperfusion compared to time control)
Localisation: mitochondrion (present mostly in the intermembrane space)
Source tissue: heart
Names used: calpain I; mito-mu-calpain; mu-calpain

Yu, L.; Tang, H.; Jiang, X.H.; Tsang, L.L.; Chung, Y.W.; Chan, H.C. Involvement of calpain-I and microRNA34 in kanamycin-induced apoptosis of inner ear cells (2010), Cell Biol. Int., 34, 1219-1225.
Organisms: Mus musculus
Metals and ions: Ca2+ (dependent on)
Function: physiological function (calpain-I is involved in kanamycin-induced ototoxicity)
Expression: up-regulated (inner ear cell death due to apoptosis occurs in a time-dependent manner with concomitant up-regulation of calpain-I expression)
Source tissue: inner ear
Names used: calpain-I

MacQueen, D.; Delbridge, M.; Manthri, S.; Johnston, I. A newly classified vertebrate calpain protease, directly ancestral to CAPN1 and 2, episodically evolved a restricted physiological function in placental mammals (2010), Mol. Biol. Evol., 27, 1886-1902.
Organisms: Anolis carolinensis, Danio rerio, Mus musculus, Notamacropus eugenii, Ornithorhynchus anatinus, Sus scrofa, Taeniopygia guttata, Xenopus laevis
Source tissue: brain [Mus musculus, Sus scrofa, Xenopus laevis, Danio rerio, Notamacropus eugenii, Ornithorhynchus anatinus, Taeniopygia guttata, Anolis carolinensis]; heart [Mus musculus, Sus scrofa, Xenopus laevis, Danio rerio, Notamacropus eugenii, Ornithorhynchus anatinus, Taeniopygia guttata, Anolis carolinensis]; kidney [Mus musculus, Sus scrofa, Xenopus laevis, Danio rerio, Notamacropus eugenii, Ornithorhynchus anatinus, Taeniopygia guttata, Anolis carolinensis]; liver [Mus musculus, Sus scrofa, Xenopus laevis, Danio rerio, Notamacropus eugenii, Ornithorhynchus anatinus, Taeniopygia guttata, Anolis carolinensis]; lung [Mus musculus, Sus scrofa, Xenopus laevis, Danio rerio, Notamacropus eugenii, Ornithorhynchus anatinus, Taeniopygia guttata, Anolis carolinensis]; not detected in testis [Anolis carolinensis]; ovary [Mus musculus, Sus scrofa, Xenopus laevis, Danio rerio, Notamacropus eugenii, Ornithorhynchus anatinus, Taeniopygia guttata, Anolis carolinensis]; skeletal muscle [Mus musculus, Sus scrofa, Xenopus laevis, Danio rerio, Notamacropus eugenii, Ornithorhynchus anatinus, Taeniopygia guttata, Anolis carolinensis]; skin [Mus musculus, Sus scrofa, Xenopus laevis, Danio rerio, Notamacropus eugenii, Ornithorhynchus anatinus, Taeniopygia guttata, Anolis carolinensis]; spleen [Mus musculus, Sus scrofa, Xenopus laevis, Danio rerio, Notamacropus eugenii, Ornithorhynchus anatinus, Taeniopygia guttata, Anolis carolinensis]; testis [Mus musculus, Sus scrofa, Xenopus laevis, Danio rerio, Notamacropus eugenii, Ornithorhynchus anatinus, Taeniopygia guttata]
Subunits: x * 80000 [Mus musculus, Sus scrofa, Xenopus laevis, Danio rerio, Notamacropus eugenii, Ornithorhynchus anatinus, Taeniopygia guttata, Anolis carolinensis]
Molecular weight: 80000 Da (x * 80000) [Mus musculus, Sus scrofa, Xenopus laevis, Danio rerio, Notamacropus eugenii, Ornithorhynchus anatinus, Taeniopygia guttata, Anolis carolinensis]
Names used: CAPN1 [Mus musculus, Sus scrofa, Xenopus laevis, Danio rerio, Notamacropus eugenii, Ornithorhynchus anatinus, Taeniopygia guttata, Anolis carolinensis]

Panigrahi, A.K.; Zhang, N.; Mao, Q.; Pati, D. Calpain-1 cleaves Rad21 to promote sister chromatid separation (2011), Mol. Cell. Biol., 31, 4335-4347.
Organisms: Homo sapiens
Natural substrates and products: Rad21 + H2O -> ? (calpain-1 cleaves Rad21 at Leu192)
Metals and ions: Ca2+ (dependent on)
Function: malfunction (engineered cleavage of Rad21 at the calpain-cleavable site without activation of calpain-1 can lead to a loss of sister chromatid cohesion); physiological function (Rad21 cleavage by calpain-1 promotes separation of sister chromatid arms)
Localisation: nucleus (calpain-1 normally localizes to the interphase nuclei and chromatin)
Source tissue: JURKAT cell; MOLT-4 cell

Bastian, Y.; Roa-Espitia, A.; Mujica, A.; Hernandez-Gonzalez, E. Calpain modulates capacitation and acrosome reaction through cleavage of the spectrin cytoskeleton (2010), Reproduction, 140, 673-684.
Organisms: Cavia porcellus
Natural substrates and products: filamin-1 + H2O -> ?; spectrin + H2O -> ?; utrophin + H2O -> ?
Metals and ions: Ca2+ (dependent on)
Inhibitors (-): calpeptin (complete inhibition at 0.5 mM); N-acetyl-Leu-Leu-Nle-CHO (complete inhibition at 0.5 mM)
Function: physiological function (calpain-1 inhibits the acrosome reaction and alters the plasma membrane-associated cytoskeleton in spermatozoa)
Localisation: cytoplasm (calpain-1 is relocated and translocated from cytoplasm to plasma membrane during capacitation); plasma membrane (calpain-1 is relocated and translocated from cytoplasm to plasma membrane during capacitation)
Source tissue: sperm
Subunits: x * 80000, SDS-PAGE
Molecular weight: 80000 Da (x * 80000, SDS-PAGE)

Stifanese, R.; Averna, M.; De Tullio, R.; Pedrazzi, M.; Milanese, M.; Bonifacino, T.; Bonanno, G.; Salamino, F.; Pontremoli, S.; Melloni, E. Role of calpain-1 in the early phase of experimental ALS (2014), Arch. Biochem. Biophys., 562, 1-8.
Organisms: Mus musculus
Natural substrates and products: alpha-spectrin II + H2O -> ?; neuronal nitric oxide synthase + H2O -> ?; NR2B subunit of NMDA receptor + H2O -> ?
Metals and ions: Ca2+ (dependent on)
Function: physiological function (the enzyme plays a role in the early phase and during progression of amyotrophic lateral sclerosis)
Expression: up-regulated (an increase in the activity of calpain-1 takes place at an early stage of amyotrophic lateral sclerosis)
Source tissue: brain; spinal cord

Villalpando Rodriguez, G.E.; Torriglia, A. Calpain 1 induce lysosomal permeabilization by cleavage of lysosomal associated membrane protein 2 (2013), Biochim. Biophys. Acta, 1833, 2244-2253.
Organisms: Mus musculus, Rattus norvegicus
Natural substrates and products: lysosomal associated membrane protein 2 + H2O -> ? (calpain 1 is responsible for lysosomal permeabilization by cleavage of the lysosomal associated membrane protein 2) [Mus musculus, Rattus norvegicus]
Inhibitors (-): calpain VI inhibitor (78 nM used in assay conditions) [Mus musculus, Rattus norvegicus]
Function: physiological function (calpain is involved in lysosomal membrane permeabilization) [Mus musculus, Rattus norvegicus]
Localisation: lysosomal membrane [Mus musculus, Rattus norvegicus]
Source tissue: MEF cell [Mus musculus]; retina [Rattus norvegicus]
Names used: calpain 1 [Mus musculus, Rattus norvegicus]

Zheng, D.; Wang, G.; Li, S.; Fan, G.C.; Peng, T. Calpain-1 induces endoplasmic reticulum stress in promoting cardiomyocyte apoptosis following hypoxia/reoxygenation (2015), Biochim. Biophys. Acta, 1852, 882-892.
Organisms: Mus musculus, Rattus norvegicus
Natural substrates and products: alpha-spectrin + H2O -> ? [Mus musculus, Rattus norvegicus]
Inhibitors (-): calpain inhibitor-III (completely inhibited by 0.01 mM) [Mus musculus, Rattus norvegicus]
Function: physiological function (calpain-1 induces endoplasmic reticulum stress and c-Jun N-terminal protein kinase1/2 activation, thereby mediating apoptosis in cardiomyocytes following hypoxia/reoxygenation. Up-regulation of calpain-1 induces increases in caspase-3 activation and DNA fragmentation, indicative of apoptosis) [Mus musculus, Rattus norvegicus]
Expression: up-regulated (cell infection with Ad-capn1 and significantly elevates the protein level of calpain-1) [Mus musculus, Rattus norvegicus]
Source tissue: cardiomyocyte [Mus musculus]; H9c2 cell [Rattus norvegicus]
Subunits: x * 75000, active fragment, SDS-PAGE [Mus musculus, Rattus norvegicus]
Molecular weight: 75000 Da (x * 75000, active fragment, SDS-PAGE) [Mus musculus, Rattus norvegicus]

Gao, H.; Geng, Z. Calpain I activity and its relationship with hippocampal neuronal death in pilocarpine-induced status epilepticus rat model (2013), Cell Biochem. Biophys., 66, 371-377.
Organisms: Rattus norvegicus
Function: physiological function (neuronal death has a direct relationship with calpain I activity. Calpain I plays an important role in neuronal damage during status epilepticus)
Expression: up-regulated (at 24 h after status epilepticus, activity of calpain I increases in the hippocampus)
Source tissue: hippocampus
Subunits: x * 76000, SDS-PAGE
Molecular weight: 76000 Da (x * 76000, SDS-PAGE)
Names used: calpain I

Chang, Y.S.; Stromer, M.H.; Chou, R.G. mu-Calpain is involved in the postmortem proteolysis of gizzard smooth muscle (2013), Food Chem., 139, 384-388.
Organisms: Anas platyrhynchos, Anser anser
Metals and ions: Ca2+ (dependent on) [Anas platyrhynchos, Anser anser]
Function: physiological function (mu-calpain is involved in the postmortem proteolysis of gizzard smooth muscle) [Anas platyrhynchos, Anser anser]
Source tissue: gizzard smooth muscle [Anas platyrhynchos, Anser anser]
Names used: mu-calpain [Anas platyrhynchos, Anser anser]

Prangsaengtong, O.; Senda, K.; Doki, Y.; Park, J.Y.; Jo, M.; Sakurai, H.; Shibahara, N.; Saiki, I.; Koizumi, K. Calpain 1 and -2 play opposite roles in cord formation of lymphatic endothelial cells via eNOS regulation (2012), Hum. Cell, 25, 36-44.
Organisms: Homo sapiens
Function: malfunction (the knockdown of calpain 1 increases cell adhesion (by 36% after 30 min), enhances migration (by 46% after 12 h), and stabilizes late-stage cord formation on Matrigel by increasing cord length compared to the control human lymphatic microvascular dermal-derived endothelial cells); metabolism (calpain 1 is involved in the degradation of endothelial nitric oxide synthase and heat shock protein 90 and the phosphorylation of endothelial nitric oxide synthase)
Source tissue: lymphatic endothelial cell; lymphatic microvascular dermal-derived endothelial cell
Names used: calpain 1; mu-calpain

Van Ba, H.; Inho, H. Significant role of mu-calpain (CANP1) in proliferation/survival of bovine skeletal muscle satellite cells (2013), In Vitro Cell. Dev. Biol. Anim., 49, 785-797.
Organisms: Bos taurus
Metals and ions: Ca2+ (dependent on)
Function: malfunction (suppression of calpain 1 significantly reduces cell viability in cell proliferation when compared with control cells. Suppression of calpain 1 results in an increase in the expressions of apoptotic caspases such as caspase-3, caspase-6, caspase-7, caspase-8, and caspase-9, as well as heat-shock protein systems and leads to the upregulation of other apoptosis and DNA damage-regulating genes whilst at the same time downregulating proliferation, migration, and differentiation-regulating genes); physiological function (the enzyme plays key roles in regulation of cell proliferation and survival of of bovine skeletal satellite cells)
Source tissue: skeletal muscle satellite cell
Names used: CANP1; mu-calpain

Mohrhauser, D.A.; Lonergan, S.M.; Huff-Lonergan, E.; Underwood, K.R.; Weaver, A.D. Calpain-1 activity in bovine muscle is primarily influenced by temperature, not pH decline (2014), J. Anim. Sci., 92, 1261-1270.
Organisms: Bos taurus
Substrates and products: casein + H2O -> ?; myofibril + H2O -> ?
Metals and ions: Ca2+ (needed for enzyme activation)
Source tissue: muscle
pH optimum: 6.5
Temperature optimum: 25 °C
Names used: mu-calpain

Averna, M.; De Tullio, R.; Pedrazzi, M.; Bavestrello, M.; Pellegrini, M.; Salamino, F.; Pontremoli, S.; Melloni, E. Interaction between calpain-1 and HSP90: new insights into the regulation of localization and activity of the protease (2015), PLoS ONE, 10, e0116738.
Organisms: Homo sapiens
Metals and ions: Ca2+ (dependent on, 100% activity at concentrations higher than 0.04 mM)
Inhibitors (-): calpain inhibitor-1; calpastatin (the occurrence of a complex between heat shock protein 90 and calpain-1, in which the protease is still activable, can prevent the complete inhibition of the protease even in the presence of high calpastatin levels); heat shock protein 90 (incubation of calpain-1 at a molar ratio of 1:1 with heat shock protein 90, at increasing Ca2+ concentrations, results in a significant decrease of calpain proteolytic activity at [Ca2+] up to 0.04 mM. At higher Ca2+ concentrations, the inhibiting effect of heat shock protein 90 is no more detectable)
Localisation: cytosol
Source tissue: erythrocyte
Subunits: x * 80000, SDS-PAGE
Molecular weight: 80000 Da (x * 80000, SDS-PAGE)

Santos, D.M.; Xavier, J.M.; Morgado, A.L.; Sola, S.; Rodrigues, C.M. Distinct regulatory functions of calpain 1 and 2 during neural stem cell self-renewal and differentiation (2012), PLoS ONE, 7, e33468.
Organisms: Mus musculus
Inhibitors (-): calpastatin; calpeptin
Function: malfunction (calpain inhibition favors differentiation of neuronal stem cells. Calpain 1 silencing results in increased levels of both neuronal and glial markers, beta-III tubulin and glial fibrillary acidic protein); physiological function (calpain 1 plays a role in repressing differentiation, thus maintaining a proliferative neuronal stem cell pool)
Expression: up-regulated (calpain 1 expression levels are high in self-renewing neuronal stem cells and decrease with differentiation)
Source tissue: neural stem cell
Subunits: x * 80000, SDS-PAGE
Molecular weight: 80000 Da (x * 80000, SDS-PAGE)
Names used: calpain 1; CAPN1